Reaction: O2 + beta-D-Glucose <-> H2O2 + beta-2-Dehydro-D-glucose (SABIO-RK)

Phanerochaete chrysosporium: pyranose oxidase (EC 1.1.3.10).
  O2 + beta-D-Glucose => H2O2 + beta-2-Dehydro-D-glucose; rate law Ping Pong Bi Bi; pH 8, 25 °C; concentration(O2) 0.00107 M, kcat/Km(beta-D-Glucose) 9.11e+04 ± 2700 M^-1 s^-1, kcat 88.3 ± 0.8 s^-1, Km(beta-D-Glucose) 0.00097 ± 2e-05 M